Drug: Amitifadine (USAN)
KEGG drug D10088

Properties
Formula: C11H11Cl2N
Exact mass: 227.0269
Mol weight: 228.11

Efficacy
Antidepressant

Targets
SLC6A4 (HTT)
SLC6A2 (NAT1)
SLC6A3 (DAT1)

Pathways of the targets
Synaptic vesicle cycle (hsa04721)
Serotonergic synapse (hsa04726)
Dopaminergic synapse (hsa04728)

Classification
Target-based classification of drugs > Transporters > Solute carrier family > SLC6 > SLC6A2 (NAT1)
Target-based classification of drugs > Transporters > Solute carrier family > SLC6 > SLC6A3 (DAT1)
Target-based classification of drugs > Transporters > Solute carrier family > SLC6 > SLC6A4 (HTT)

Comment
Treatment of depression
Chemical structure group: DG01386

Cross-references
CAS: 410074-73-6
PubChem: 135626807
LigandBox: D10088
